FAM32A: innate immunity interactions
Curated in InnateDB. Organism: Homo sapiens.

- APP interacts with FAM32A (physical association). protein array, PMID 21832049